A mathematical model

Compartments: endosome (size 1) GO:0031904; extracellular (size 1) GO:0005615; neuroplasm (size 1) GO:0005829, GO:0043679

Species
- bound_BoNT/A [extracellular]: symbol bound; initial 0; KEGG C07946
- free_BoNT/A [extracellular]: symbol free; initial 1; KEGG C07946
- lytic_BoNT/A [neuroplasm]: symbol lytic; initial 0; KEGG C07946
- transloc_BoNT/A [endosome]: symbol translocate; initial 0; KEGG C07946

Reactions
1. binding: free_BoNT/A [extracellular] => bound_BoNT/A [extracellular]
   rate = kB * free * extracellular
   with kB = 0.058
   Reactome REACT_11084.1
2. endocytosis: bound_BoNT/A [extracellular] => transloc_BoNT/A [endosome]
   rate = kT * bound * extracellular
   with kT = 0.141
   Reactome REACT_11086.1
3. translocation: transloc_BoNT/A [endosome] => lytic_BoNT/A [neuroplasm]
   rate = kL * translocate * endosome
   with kL = 0.013
   Reactome REACT_11085.1

Rules and equations
- tension = 1 - lytic

This is lebeda2 (SBML model, repository ICB-DCM/solverstudy).